A compound

Properties:
* Formula: C3H4O5S
* Exact mass: 151.9779
* Mol weight: 152.13

Reactions:
* 3-Sulfino-L-alanine + NAD+ + H2O <=> this compound + Ammonia + NADH + H+ (R02618, EC 1.4.1.-)
* 3-Sulfino-L-alanine + 2-Oxoglutarate <=> this compound + L-Glutamate (R02619, EC 2.6.1.1)
* this compound + H2O <=> Sulfite + Pyruvate (R04861)

Pathways:
* Cysteine and methionine metabolism (map00270)
* Metabolic pathways (map01100)

This compound is 3-Sulfinylpyruvate.
KEGG compound C05527
Also called: 3-Sulfinopyruvate

Cross-references:
* PubChem: 7870
* ChEBI: 1665
* NIKKAJI: J2.365.114I
